MNXR186455: fatty acid kinase

Reaction: (9Z)-octadecenoate (MNXM1364393) + ATP (MNXM3) = ADP (MNXM40333) + oleoyl phosphate (MNXM819102)
Mass and charge balanced.
EC numbers: 2.7.2.18 (fatty acid kinase)

The same reaction in each source database:
- MetaCyc RXN-19813: ATP + oleate => ADP + oleoyl phosphate
- ModelSEED rxn45709: ATP + Oleate = ADP + oleoyl phosphate
